Reaction: UDP-D-glucose + Kaempferol 3-O-beta-D-glucosyl-(1->2)-beta-D-glucoside <-> UDP + Kaempferol 3-O-beta-D-glucosyl-(1->2)-beta-D-glucosyl-(1->2)-beta-D-glucoside (SABIO-RK)
Pathways: Biosynthesis of secondary metabolites; Flavone and flavonol biosynthesis
KEGG Reaction: R06805